MNXR154689: reaction in the MetaNetX namespace

Reaction: P1,P3-Bis(5-adenosyl) triphosphate (MNXM1093503) + diphosphate (MNXM11) = ATP (MNXM3) + ADP (MNXM40333)
Not balanced or not checked.

The same reaction in each source database:
- BiGG AP3S: Diphosphate + P1,P3-Bis(5-adenosyl) triphosphate = ADP C10H12N5O10P2 + ATP C10H12N5O13P3 + 4 H+
